Organism: Helicobacter acinonychis (strain Sheeba)

Member: Bifunctional protein GlmU, gene glmU (Hac_0863), UniProt Q17XI1, EC 2.7.7.23, 2.3.1.157
  alpha-D-glucosamine 1-phosphate + acetyl-CoA = N-acetyl-alpha-D-glucosamine 1-phosphate + CoA + H(+) [RHEA:13725]
  N-acetyl-alpha-D-glucosamine 1-phosphate + UTP + H(+) = UDP-N-acetyl-alpha-D-glucosamine + diphosphate [RHEA:13509]
  Cofactors: Mg(2+)
  Location: Cytoplasm
  Function: Catalyzes the last two sequential reactions in the de novo biosynthetic pathway for UDP-N-acetylglucosamine (UDP-GlcNAc). The C-terminal domain catalyzes the transfer of acetyl group from acetyl coenzyme A to glucosamine-1-phosphate (GlcN-1-P) to produce N-acetylglucosamine-1-phosphate (GlcNAc-1-P), which is converted into UDP-GlcNAc by the transfer of uridine 5-monophosphate (from uridine 5-triphosphate), a reaction catalyzed by the N-terminal domain.
  Evidence for the pathway: by sequence model
Member: Lipid-A-disaccharide synthase, gene lpxB (Hac_1230), UniProt Q17WJ2, EC 2.4.1.182
  a lipid X + a UDP-2-N,3-O-bis[(3R)-3-hydroxyacyl]-alpha-D-glucosamine = a lipid A disaccharide + UDP + H(+) [RHEA:67828]
  Evidence for the pathway: by sequence model

Pathway: LPS lipid A biosynthesis (bacterial outer membrane biogenesis) in Helicobacter acinonychis (strain Sheeba).
